3-acetyl-7-methoxycoumarin
Homo sapiens, Comparative Toxicogenomics Database, MeSH C579485

3-acetyl-7-methoxycoumarin affects the activity of protein:
- HSD17B1 (PMID 21138273)
